Pathway figure: Structures of secondary metabolites (A) derived from sugar pathway, (B) polyketide pathway, (C) amino acid pathway, (D) shikimate pathway, and (E) MVA or MEP pathway
Paper: Engineered Streptomyces avermitilis host for heterologous expression of biosynthetic gene cluster for secondary metabolites. MAMORU KOMATSU, et al. ACS Synth Biol. ;2(7):384-396. PMC3932656, F5
